Organism: Homo sapiens
Modification: phosphorylation

Substrates and sites (the sources may list a subunit or partner of the modifying enzyme):
- AP1M1: Thr144 [HPRD, PhosphoSite, SIGNOR, phosphoELM; PMID 11877461]
- AP2M1: Thr154 [HPRD, PhosphoSite, phosphoELM]; Thr156 [PhosphoSite, SIGNOR, Sparser, phosphoELM; PMID 11877461, 31905947, 34315807, 11877457]
- NUMB: Thr102 [PhosphoSite, SIGNOR, phosphoELM; PMID 18657069]

Enzyme: AAK1
Protein name: AP2-associated protein kinase 1